Type: protein
Organism: Homo sapiens

Curated causal relations that act on it:
1. CDC42 (Cell division control protein 42 homolog) up-regulates the activity of [this protein] by binding.
  Evidence (PMID 9418861; Homo sapiens, HeLa cell): Myotonic dystrophy kinase-related Cdc42-binding kinase acts as a Cdc42 effector in promoting cytoskeletal reorganization MRCK alpha and Cdc42V12 colocalize, particularly at the cell periphery in transfected HeLa cells. Microinjection of plasmid encoding MRCK alpha resulted in actin and myosin reorganization.
2. [this protein] ([this protein]) up-regulates the activity of [this protein] by phosphorylation at Ser234 (MEDGTVQsSVAVGTP), Thr240 (QSSVAVGtPDYISPE), Thr403 (HLPFVGFtYTSSCVL).
  Evidence (PMID 11283256; Chlorocebus aethiops, COS-7 cell): N terminus-mediated dimerization and transautophosphorylation are essential for MRCKα catalytic activity. Three mutations, S234A, T240A, and T403A, strongly affected the in vitro autophosphorylation activity of FLAG-MRCKα-CAT1–473 (Fig. (Fig.5D).5D).

Regulated entity: CDC42BPA
Identifier: Q5VT25
Protein name: Serine/threonine-protein kinase MRCK alpha